di-trans,poly-cis-undecaprenyl phosphate biosynthesis

Source: MetaCyc pathway diagram

Identifier: PWY-5785

Processes:
1. (2E,6E)-farnesyl diphosphate + 8 IPP => 8 diphosphate + di-trans,octa-cis-undecaprenyl diphosphate
   catalysed by: IspU
2. di-trans,octa-cis-undecaprenyl diphosphate + H2O => H+ + di-trans,octa-cis-undecaprenyl phosphate + phosphate
   catalysed by: PgpB [plasma membrane]; BacA [plasma membrane]; YbjG [plasma membrane]
